MNXR165166: reaction in the MetaNetX namespace

Reaction: a reduced flavin (MNXM728238) + O2 (MNXM735438) + 3beta,14beta-dihydroxy-5beta-pregnane-20-one (MNXM819567) = an oxidized flavin (MNXM729100) + 3beta,14beta,21-trihydroxy-5beta-pregnane-20-one (MNXM819568) + H2O (WATER)
Not balanced or not checked.
Compounds:
- a reduced flavin (MNXM728238; chebi:62787), C12H11N4O2*, charge 0, SMILES [*]N1C2=CC(C)=C(C)C=C2NC2=C1NC(=O)NC2=O
- O2 (MNXM735438; chebi:15379), O2, charge 0, SMILES O=O
- 3beta,14beta-dihydroxy-5beta-pregnane-20-one (MNXM819567; chebi:195460), C21H34O3, charge 0, SMILES CC(=O)[C@H]1CC[C@]2(O)[C@@H]3CC[C@@H]4C[C@@H](O)CC[C@]4(C)[C@H]3CC[C@]12C
- an oxidized flavin (MNXM729100; chebi:60531), C12H8N4O2*, charge -1, SMILES [*]N1C2=CC(C)=C(C)C=C2N=C2C(=O)[N-]C(=O)N=C21
- 3beta,14beta,21-trihydroxy-5beta-pregnane-20-one (MNXM819568; chebi:195461), C21H34O4, charge 0, SMILES C[C@]12CC[C@H](O)C[C@H]1CC[C@@H]1[C@@H]2CC[C@]2(C)[C@@H](C(=O)CO)CC[C@]12O
- H2O (WATER; mnx:WATER), H2O, charge 0, SMILES [H]O[H]
EC numbers: 1.14.14

The same reaction in each source database:
- MetaCyc RXN-20956: 5beta-pregnane-3beta,14beta-diol-20-one + a reduced [NADPH-hemoprotein reductase] + dioxygen => 3beta,14beta,21-trihydroxy-5beta-pregnane-20-one + an oxidized [NADPH-hemoprotein reductase] + H2O
